LINC01455 (Homo sapiens): relations recorded in Comparative Toxicogenomics Database

LINC01455 is affected by benzo[e]pyrene [PMID 30157460]; methapyrilene [PMID 30157460].